# SMARCB1
Organism: Homo sapiens

Complexes listed under this subunit:
1. SMARCB1 x4 [PDB; PDB:5l7a]
2. SMARCB1 x2, SMARCC1 x2 [PDB; PDB:5gjk, PDB:6kz7]
3. chromatin remodeling complex: ESR1, SMARCA1, SOX9, KIF11, RBM10, SMARCB1, MYSM1, KAT2B, SMARCD1, MAEL, BAZ1B, ASF1A [Compleat; PMID 12351687, 10759893, 16252006, 18669648, 12917342]